A pathway curated in 19 organisms.

Members:
- Probable diguanylate cyclase DgcQ (EC 2.7.7.65), 10 proteins: 2 GTP = 3',3'-c-di-GMP + 2 diphosphate
- Diguanylate cyclase DosC (EC 2.7.7.65), 6 proteins: 2 GTP = 3',3'-c-di-GMP + 2 diphosphate
- Diguanylate cyclase DgcP (EC 2.7.7.65), 4 proteins: 2 GTP = 3',3'-c-di-GMP + 2 diphosphate
- Probable diguanylate cyclase DgcC (EC 2.7.7.65), 2 proteins: 2 GTP = 3',3'-c-di-GMP + 2 diphosphate
- Probable diguanylate cyclase DgcF (EC 2.7.7.65), 2 proteins: 2 GTP = 3',3'-c-di-GMP + 2 diphosphate
- Probable diguanylate cyclase DgcI (EC 2.7.7.65), 2 proteins: 2 GTP = 3',3'-c-di-GMP + 2 diphosphate
- Diguanylate cyclase DgcM (EC 2.7.7.65), 2 proteins: 2 GTP = 3',3'-c-di-GMP + 2 diphosphate
- Diguanylate cyclase TpbB (EC 2.7.7.65), 2 proteins: 2 GTP = 3',3'-c-di-GMP + 2 diphosphate
- Response regulator PleD (EC 2.7.7.65), 2 proteins: 2 GTP = 3',3'-c-di-GMP + 2 diphosphate
- Probable diguanylate cyclase CdgI (EC 2.7.7.65), 1 protein: 2 GTP = 3',3'-c-di-GMP + 2 diphosphate
- Probable diguanylate cyclase DgcE (EC 2.7.7.65), 1 protein: 2 GTP = 3',3'-c-di-GMP + 2 diphosphate
- Probable diguanylate cyclase DgcJ (EC 2.7.7.65), 1 protein: 2 GTP = 3',3'-c-di-GMP + 2 diphosphate
- Diguanylate cyclase DgcN (EC 2.7.7.65), 1 protein: 2 GTP = 3',3'-c-di-GMP + 2 diphosphate
- Probable diguanylate cyclase DgcT (EC 2.7.7.65), 1 protein: 2 GTP = 3',3'-c-di-GMP + 2 diphosphate
- Diguanylate cyclase DgcZ (EC 2.7.7.65), 1 protein: 2 GTP = 3',3'-c-di-GMP + 2 diphosphate
- Diguanylate cyclase DgcK (EC 2.7.7.65), 1 protein: 2 GTP = 3',3'-c-di-GMP + 2 diphosphate
- Diguanylate cyclase DgcW (EC 2.7.7.65), 1 protein: 2 GTP = 3',3'-c-di-GMP + 2 diphosphate
- Putative diguanylate cyclase DgcQ (EC 2.7.7.65), 1 protein: 2 GTP = 3',3'-c-di-GMP + 2 diphosphate
- Diguanylate cyclase VdcA (EC 2.7.7.65), 1 protein: 2 GTP = 3',3'-c-di-GMP + 2 diphosphate

Pathway: 3',5'-cyclic di-GMP biosynthesis (purine metabolism).
